Reaction: UDPglucose + Kaempferol 3-O-beta-D-glucosyl-(1->2)-beta-D-glucoside <-> UDP + Kaempferol 3-O-beta-D-glucosyl-(1->2)-beta-D-glucosyl-(1->2)-beta-D-glucoside (SABIO-RK)